cotH to ywrJ operon
Bacillus subtilis 168, SubtiWiki

Genes in order:
1. cotH (BSU_36060): protein kinase
2. cotB (BSU_36050): spore coat protein (outer)
3. ywrJ (BSU_36040): sporulation protein

Repressed by: gerE
Activated by: gerR, spoIIID
Sigma factor: sigE, sigK
